Glycerophosphoinositols

SwissLipids class SLM:000001191.
Abbreviation: GPI
Parent class: Glycerophospholipids
SMILES: OC1C(O)C(O)C(OP([O-])(=O)OCC(CO[*])O[*])C(O)C1O
ChEBI: CHEBI:36315
Subclasses: Monoacylglycero-3-phosphoinositol; Monoalkylglycero-3-phosphoinositol; 1,2-diacyl-glycero-3-phospho-1-inositol; Monoalkylmonoacylglycero-3-phosphoinositol
Lipid structures in the class: 3